Ryr1 (MGI:MGI:99659)
Organism: Mus musculus
Type: Gene Ontology causal activity model

Annotated activities:
- Ryr1 acts causally upstream of or within calcium ion transport [PMID 12954602]
- Ryr1 acts causally upstream of or within release of sequestered calcium ion into cytosol [PMID 12704193]
- Ryr1 acts causally upstream of or within regulation of muscle contraction [PMID 11784029]
- Ryr1 acts causally upstream of or within muscle contraction [PMID 12954602]
- Ryr1 has voltage-gated calcium channel activity [PMID 12954602]
Other statements:
- Ryr1 (located in T-tubule (part of skeletal muscle tissue)) [PMID 23695157]
- Ryr1 (located in T-tubule) [PMID 15536090]
- Ryr1 (located in membrane) [PMID 12704193]
- Ryr1 (located in sarcoplasmic reticulum (part of skeletal musculature)) [PMID 7832748]
- Ryr1 (located in sarcoplasmic reticulum membrane) [PMID 14592808]
- Ryr1 (located in sarcoplasmic reticulum) [PMID 8943043]
- Ryr1 (located in smooth endoplasmic reticulum) [PMID 23454728]
- Ryr1 (part of junctional membrane complex (located in cell of skeletal muscle (part of diaphragm))) [PMID 10444070]
- Ryr1 (part of junctional membrane complex (located in cell of skeletal muscle (part of lower leg muscle))) [PMID 10444070]
- Ryr1 (part of junctional membrane complex (located in cell of skeletal muscle (part of upper leg muscle))) [PMID 10444070]